HNRNPD
Organism: Homo sapiens
Identifier: Q14103
Protein name: Heterogeneous nuclear ribonucleoprotein D0

Regulation collected from pathway and interaction resources:
- GSK3B (Glycogen synthase kinase-3 beta) inhibits HNRNPD [BEL-Large-Corpus, HPRD, HPRD-phos, PhosphoNetworks, PhosphoPoint, PhosphoSite, RLIMS-P, SIGNOR, iPTMnet, phosphoELM; PMID 11903055, 12819195, 17287340, 18212344, 18452278, 18669648, 18691976, 19413330, 19415658, 19651622, 20068230, 20068231, 20166139, 17081983, 12819194, 15212693]
- PRKACA (cAMP-dependent protein kinase catalytic subunit alpha) activates HNRNPD [HPRD, HPRD-phos, PhosphoPoint, PhosphoSite, SIGNOR, iPTMnet, phosphoELM; PMID 11903055, 12819195, 17287340, 19651622]
- ATR (Serine/threonine-protein kinase ATR) acts on HNRNPD [SPIKE; PMID 17478428]
- Signalling regulators without a cited paper, each activates HNRNPD: ALK [Wang]
- Signalling regulators without a cited paper, each acts on HNRNPD: CDK2 [HPRD, PhosphoSite, iPTMnet, phosphoELM]; PRKX, PRKY [HPRD, PhosphoSite, phosphoELM]
- Signalling regulators without a cited paper, each inhibits HNRNPD: ZMYM4 [Wang]
- AR (Androgen receptor) regulates transcription of HNRNPD [HTRIdb; PMID 20610535]
- FOXP3 (Forkhead box protein P3) regulates transcription of HNRNPD [HTRIdb; PMID 20554955]
- Transcription factors without a cited paper, each regulates transcription of HNRNPD: E2F4 [PAZAR, RegNetwork, TRED, DoRothEA confidence A]
- hsa-miR-141-3p targets the mRNA of HNRNPD [miRTarBase; PMID 25261470]
- hsa-miR-146;hsa-miR-146a targets the mRNA of HNRNPD [miRTarBase; PMID 32452829]
- hsa-miR-146b-5p targets the mRNA of HNRNPD [miRTarBase; PMID 25261470]
- Phosphorylation at Ser83 by GSK3B [BEL-Large-Corpus, HPRD, KEA, PhosphoNetworks, PhosphoSite, RLIMS-P, SIGNOR, phosphoELM; PMID 11903055, 12819195, 17287340, 18212344, 18452278, 18669648, 18691976, 19413330, 19415658, 19651622, 20068230, 20068231, 20166139, 17081983, 15212693]
- Phosphorylation at Ser87 by PRKACA [HPRD, KEA, PhosphoSite, SIGNOR, phosphoELM; PMID 11903055, 12819195, 17287340, 19651622]; PRKX [HPRD, PhosphoSite, phosphoELM]; PRKY [HPRD, PhosphoSite, phosphoELM]
- Phosphorylation at Thr193 by CDK2 [HPRD, PhosphoSite, phosphoELM]
- Binding partners, no direction known: ACTB [HINT, Lit-BM-17, SPIKE; PMID 15047060, 15231747, 17145710]; BRCA1 [BioGRID, Lit-BM-17; PMID 22431556, 15231747]; ELAVL1 [HINT, InnateDB; PMID 15257295, 17620417, 18188456, 35271311]; EXOSC4 [HPRD, SPIKE; PMID 15231747, 17145710]; HNRNPA2B1 [HINT, IntAct; PMID 26496610, 35271311, 30021884]; HNRNPC [HINT, Lit-BM-17; PMID 35271311, 22365833, 26496610]; HNRNPD [HINT, HPRD, Lit-BM-17; PMID 12674497, 16556936, 17620417, 18573886, 20926381, 21245386, 27437398]; HNRNPK [HINT, InnateDB, Lit-BM-17; PMID 35271311, 26318153, 22365833, 26496610]; HNRNPU [HINT, IntAct, Lit-BM-17; PMID 26496610, 35271311, 22365833, 30021884]; HSPB1 [HINT, Lit-BM-17; PMID 18573886, 21245386, 23530064]; IGF2BP2 [HPRD, Lit-BM-17, SPIKE; PMID 12674497, 17145710]; LSM5 [HPRD, SPIKE; PMID 15231747, 17145710]; PABPC1 [HPRD, SPIKE; PMID 11051545, 16902409]; PIN1 [HINT, InnateDB; PMID 16273101, 17082615]; SAFB [HPRD, Lit-BM-17; PMID 10933876]; SFN [DOMINO, HPRD, IntAct, SPIKE; PMID 16902409, 17145710]; SYNCRIP [HINT, HPRD, Lit-BM-17, SPIKE; PMID 12674497, 35271311, 11051545, 26496610, 17145710]; TNPO1 [BioGRID, HINT, HPRD; PMID 16045768, 17936704, 35271311, 9632798]; UBE2I [HPRD, Lit-BM-17, SPIKE; PMID 12674497, 17145710]; YBX1 [HINT, HPRD, Lit-BM-17, SPIKE; PMID 12674497, 26496610, 17145710]; YWHAH [DOMINO, SPIKE; PMID 16902409, 17145710]; YWHAZ [InnateDB, SPIKE; PMID 26318153, 17145710]

Intercellular roles and location: intracellular